A KEGG ortholog group

## Pathways
* Calcium signaling pathway (map04020)
* cGMP-PKG signaling pathway (map04022)
* Neutrophil extracellular trap formation (map04613)
* Alzheimer disease (map05010)
* Parkinson disease (map05012)
* Huntington disease (map05016)
* Spinocerebellar ataxia (map05017)
* Prion disease (map05020)
* Pathways of neurodegeneration - multiple diseases (map05022)
* Toxoplasmosis (map05145)
* Chemical carcinogenesis - reactive oxygen species (map05208)
* Diabetic cardiomyopathy (map05415)

## Functional classification
* KEGG Orthology (KO) > Brite Hierarchies > Protein families: genetic information processing > Chaperones and folding catalysts
* Enzymes > 5. Isomerases > 5.2  cis-trans-Isomerases > 5.2.1  cis-trans Isomerases (only sub-subclass identified to date) > 5.2.1.8  peptidylprolyl isomerase
* Chaperones and folding catalysts > Protein folding catalysts > Peptidyl prolyl isomerase > Cyclophilin

Name of this ortholog: peptidyl-prolyl isomerase F (cyclophilin D)
KEGG ortholog K09565
Symbol: PPIF
EC: 5.2.1.8

## Genes in model organisms
* Homo sapiens (human): PPIF
* Mus musculus (house mouse): Ppif
* Drosophila melanogaster (fruit fly): CG7768, Cyp1
* Caenorhabditis elegans (nematode): T22F3.12
* Rattus norvegicus (rat): Ppif
* Danio rerio (zebrafish): ppifa, ppifb

## Cross-references
* GO: 0003755 0016018

## References
* Bergsma DJ et al. The cyclophilin multigene family of peptidyl-prolyl isomerases. Characterization of three separate human isoforms. J Biol Chem 266:23204-14 (1991) PMID:1744118
